Type: complex
Organism: Homo sapiens

Curated causal relations that act on it:
1. ZNF774 (Zinc finger protein 774) up-regulates the activity of [this complex] by binding.
  Evidence (PMID 31659254; Homo sapiens, hepatoma cell line): Here we report that ZNF774, a novel zinc-finger protein, inhibits the proliferation and invasion of HCC cells. Molecular characterization of this protein indicated that ZNF774 acts as a transcription repressor, and interrogation of ZNF774 interactome by affinity purification-coupled mass spectrometry revealed that ZNF774 is physically associated with the Mi-2/nucleosome remodeling and deacetylase (NuRD) complex in cells. We demonstrated that ZNF774 recruits the NuRD complex to the NOTCH2 promoter and represses NOTCH2 transcription.
2. CHD3 (ATP-dependent chromatin remodeler CHD3) is a component of [this complex].
  Evidence (PMID 27098840; Homo sapiens): The NuRD complex is a multi-protein transcriptional corepressor that couples histone deacetylase and ATP-dependent chromatin remodelling activities.In humans, an assembly of proteins called the NuRD complex makes chromatin more compact by removing acetyl groups from nucleosomes. This complex is important for early development and for the stability and repair of our genes. Three proteins make up its core: HDAC1, which removes the acetyl group from the nucleosome; MTA1, which acts as a scaffold to hold the complex together; and RBBP4, which enables the complex to interact with nucleosomes. MBD2 and MBD3 are members of the methyl cytosine-guanosine (CpG)-binding domain (MBD) family of proteins42; 43. Of the five MBD members, only MBD2 and MBD3 associate with NuRD and are required for the complex formation and gene repression.
3. CHD4 (ATP-dependent chromatin remodeler CHD4) is a component of [this complex].
  Evidence (PMID 27098840; Homo sapiens): The NuRD complex is a multi-protein transcriptional corepressor that couples histone deacetylase and ATP-dependent chromatin remodelling activities.In humans, an assembly of proteins called the NuRD complex makes chromatin more compact by removing acetyl groups from nucleosomes. This complex is important for early development and for the stability and repair of our genes. Three proteins make up its core: HDAC1, which removes the acetyl group from the nucleosome; MTA1, which acts as a scaffold to hold the complex together; and RBBP4, which enables the complex to interact with nucleosomes. MBD2 and MBD3 are members of the methyl cytosine-guanosine (CpG)-binding domain (MBD) family of proteins42; 43. Of the five MBD members, only MBD2 and MBD3 associate with NuRD and are required for the complex formation and gene repression.
4. GATAD2A (Transcriptional repressor p66-alpha) is a component of [this complex].
  Evidence (PMID 27098840; Homo sapiens): The NuRD complex is a multi-protein transcriptional corepressor that couples histone deacetylase and ATP-dependent chromatin remodelling activities.In humans, an assembly of proteins called the NuRD complex makes chromatin more compact by removing acetyl groups from nucleosomes. This complex is important for early development and for the stability and repair of our genes. Three proteins make up its core: HDAC1, which removes the acetyl group from the nucleosome; MTA1, which acts as a scaffold to hold the complex together; and RBBP4, which enables the complex to interact with nucleosomes. MBD2 and MBD3 are members of the methyl cytosine-guanosine (CpG)-binding domain (MBD) family of proteins42; 43. Of the five MBD members, only MBD2 and MBD3 associate with NuRD and are required for the complex formation and gene repression.
5. GATAD2B (Transcriptional repressor p66-beta) is a component of [this complex].
  Evidence (PMID 27098840; Homo sapiens): The NuRD complex is a multi-protein transcriptional corepressor that couples histone deacetylase and ATP-dependent chromatin remodelling activities.In humans, an assembly of proteins called the NuRD complex makes chromatin more compact by removing acetyl groups from nucleosomes. This complex is important for early development and for the stability and repair of our genes. Three proteins make up its core: HDAC1, which removes the acetyl group from the nucleosome; MTA1, which acts as a scaffold to hold the complex together; and RBBP4, which enables the complex to interact with nucleosomes. MBD2 and MBD3 are members of the methyl cytosine-guanosine (CpG)-binding domain (MBD) family of proteins42; 43. Of the five MBD members, only MBD2 and MBD3 associate with NuRD and are required for the complex formation and gene repression.
6. HDAC1 (Histone deacetylase 1) is a component of [this complex].
  Evidence (PMID 27098840; Homo sapiens): The NuRD complex is a multi-protein transcriptional corepressor that couples histone deacetylase and ATP-dependent chromatin remodelling activities.In humans, an assembly of proteins called the NuRD complex makes chromatin more compact by removing acetyl groups from nucleosomes. This complex is important for early development and for the stability and repair of our genes. Three proteins make up its core: HDAC1, which removes the acetyl group from the nucleosome; MTA1, which acts as a scaffold to hold the complex together; and RBBP4, which enables the complex to interact with nucleosomes. MBD2 and MBD3 are members of the methyl cytosine-guanosine (CpG)-binding domain (MBD) family of proteins42; 43. Of the five MBD members, only MBD2 and MBD3 associate with NuRD and are required for the complex formation and gene repression.
7. HDAC2 (Histone deacetylase 2) is a component of [this complex].
  Evidence (PMID 27098840; Homo sapiens): The NuRD complex is a multi-protein transcriptional corepressor that couples histone deacetylase and ATP-dependent chromatin remodelling activities.In humans, an assembly of proteins called the NuRD complex makes chromatin more compact by removing acetyl groups from nucleosomes. This complex is important for early development and for the stability and repair of our genes. Three proteins make up its core: HDAC1, which removes the acetyl group from the nucleosome; MTA1, which acts as a scaffold to hold the complex together; and RBBP4, which enables the complex to interact with nucleosomes. MBD2 and MBD3 are members of the methyl cytosine-guanosine (CpG)-binding domain (MBD) family of proteins42; 43. Of the five MBD members, only MBD2 and MBD3 associate with NuRD and are required for the complex formation and gene repression.
8. MBD2 (Methyl-CpG-binding domain protein 2) is a component of [this complex].
  Evidence (PMID 27098840; Homo sapiens): The NuRD complex is a multi-protein transcriptional corepressor that couples histone deacetylase and ATP-dependent chromatin remodelling activities.In humans, an assembly of proteins called the NuRD complex makes chromatin more compact by removing acetyl groups from nucleosomes. This complex is important for early development and for the stability and repair of our genes. Three proteins make up its core: HDAC1, which removes the acetyl group from the nucleosome; MTA1, which acts as a scaffold to hold the complex together; and RBBP4, which enables the complex to interact with nucleosomes. MBD2 and MBD3 are members of the methyl cytosine-guanosine (CpG)-binding domain (MBD) family of proteins42; 43. Of the five MBD members, only MBD2 and MBD3 associate with NuRD and are required for the complex formation and gene repression.
9. MTA1 (Metastasis-associated protein MTA1) is a component of [this complex].
  Evidence (PMID 27098840; Homo sapiens): The NuRD complex is a multi-protein transcriptional corepressor that couples histone deacetylase and ATP-dependent chromatin remodelling activities.In humans, an assembly of proteins called the NuRD complex makes chromatin more compact by removing acetyl groups from nucleosomes. This complex is important for early development and for the stability and repair of our genes. Three proteins make up its core: HDAC1, which removes the acetyl group from the nucleosome; MTA1, which acts as a scaffold to hold the complex together; and RBBP4, which enables the complex to interact with nucleosomes. MBD2 and MBD3 are members of the methyl cytosine-guanosine (CpG)-binding domain (MBD) family of proteins42; 43. Of the five MBD members, only MBD2 and MBD3 associate with NuRD and are required for the complex formation and gene repression.
10. MTA2 (Metastasis-associated protein MTA2) is a component of [this complex].
  Evidence (PMID 27098840; Homo sapiens): The NuRD complex is a multi-protein transcriptional corepressor that couples histone deacetylase and ATP-dependent chromatin remodelling activities.In humans, an assembly of proteins called the NuRD complex makes chromatin more compact by removing acetyl groups from nucleosomes. This complex is important for early development and for the stability and repair of our genes. Three proteins make up its core: HDAC1, which removes the acetyl group from the nucleosome; MTA1, which acts as a scaffold to hold the complex together; and RBBP4, which enables the complex to interact with nucleosomes. MBD2 and MBD3 are members of the methyl cytosine-guanosine (CpG)-binding domain (MBD) family of proteins42; 43. Of the five MBD members, only MBD2 and MBD3 associate with NuRD and are required for the complex formation and gene repression.
11. MTA3 (Metastasis-associated protein MTA3) is a component of [this complex].
  Evidence (PMID 27098840; Homo sapiens): The NuRD complex is a multi-protein transcriptional corepressor that couples histone deacetylase and ATP-dependent chromatin remodelling activities.In humans, an assembly of proteins called the NuRD complex makes chromatin more compact by removing acetyl groups from nucleosomes. This complex is important for early development and for the stability and repair of our genes. Three proteins make up its core: HDAC1, which removes the acetyl group from the nucleosome; MTA1, which acts as a scaffold to hold the complex together; and RBBP4, which enables the complex to interact with nucleosomes. MBD2 and MBD3 are members of the methyl cytosine-guanosine (CpG)-binding domain (MBD) family of proteins42; 43. Of the five MBD members, only MBD2 and MBD3 associate with NuRD and are required for the complex formation and gene repression.
12. RBBP4 (Histone-binding protein RBBP4) is a component of [this complex].
  Evidence (PMID 27098840; Homo sapiens): The NuRD complex is a multi-protein transcriptional corepressor that couples histone deacetylase and ATP-dependent chromatin remodelling activities.In humans, an assembly of proteins called the NuRD complex makes chromatin more compact by removing acetyl groups from nucleosomes. This complex is important for early development and for the stability and repair of our genes. Three proteins make up its core: HDAC1, which removes the acetyl group from the nucleosome; MTA1, which acts as a scaffold to hold the complex together; and RBBP4, which enables the complex to interact with nucleosomes. MBD2 and MBD3 are members of the methyl cytosine-guanosine (CpG)-binding domain (MBD) family of proteins42; 43. Of the five MBD members, only MBD2 and MBD3 associate with NuRD and are required for the complex formation and gene repression.
13. RBBP7 (Histone-binding protein RBBP7) is a component of [this complex].
  Evidence (PMID 27098840; Homo sapiens): The NuRD complex is a multi-protein transcriptional corepressor that couples histone deacetylase and ATP-dependent chromatin remodelling activities.In humans, an assembly of proteins called the NuRD complex makes chromatin more compact by removing acetyl groups from nucleosomes. This complex is important for early development and for the stability and repair of our genes. Three proteins make up its core: HDAC1, which removes the acetyl group from the nucleosome; MTA1, which acts as a scaffold to hold the complex together; and RBBP4, which enables the complex to interact with nucleosomes. MBD2 and MBD3 are members of the methyl cytosine-guanosine (CpG)-binding domain (MBD) family of proteins42; 43. Of the five MBD members, only MBD2 and MBD3 associate with NuRD and are required for the complex formation and gene repression.

Regulated entity: MBD2/NuRD complex
Identifier: SIGNOR-C337
Members: MTA2, RBBP4, CHD3, MTA1, HDAC1, CHD4, RBBP7, GATAD2A, GATAD2B, HDAC2, MTA3, MBD2